formate to nitrite electron transfer (MetaCyc pathway; reactions matched in BKMS-react)

- formate dehydrogenase-N (EC 1.17.5.3) [Escherichia coli K-12 fdnG]: formate + menaquinone = CO2 + menaquinol
   note: natural substrates
   ids: MetaCyc FORMATEDEHYDROG-RXN; BRENDA BS402645
- nitrite reductase (cytochrome; ammonia-forming) (EC 1.7.2.2) [Escherichia coli K-12 nrfA]: nitrite + reduced [NrfB protein] + H+ = H2O + oxidized [NrfB protein] + ammonium
   note: natural substrates, generic, protein
   ids: MetaCyc RXN-18605
- quinol-cytochrome-c reductase (EC 7.1.1.8) [Homo sapiens CYC1, UQCRFS1; Mus musculus Cyc1, Uqcrfs1; Saccharomyces cerevisiae S288C CYT1, COB, RIP1; Arabidopsis thaliana UCR1-1, UCR1-2]: menaquinol + oxidized [NrfB protein] = menaquinone + reduced [NrfB protein] + H+
   note: natural substrates, generic, protein
   ids: MetaCyc RXN-18604
Gene names in square brackets are Swiss-Prot proteins with that EC number.